UDP-N,N'-diacetylbacillosamine
KEGG compound C20357
Also called: UDP-2,4-diacetamido-2,4,6-trideoxy-alpha-D-glucopyranose

[Properties]
- Formula: C19H30N4O16P2
- Exact mass: 632.1132
- Mol weight: 632.41

[Reactions]
- UDP-2-acetamido-4-amino-2,4,6-trideoxy-alpha-D-glucose + Acetyl-CoA <=> UDP-N,N'-diacetylbacillosamine + CoA (R10099, EC 2.3.1.203)
- UDP-N,N'-diacetylbacillosamine + tritrans,heptacis-Undecaprenyl phosphate <=> UMP + N,N'-Diacetyl-alpha-D-bacillosaminyldiphospho-tritrans,heptacis-undecaprenol (R10184, EC 2.7.8.36)
- UDP-N,N'-diacetylbacillosamine + H2O <=> UDP + 2,4-Diacetamido-2,4,6-trideoxy-D-mannopyranose (R10187, EC 3.2.1.184)

[Pathways]
- O-Antigen nucleotide sugar biosynthesis (map00541)
- Metabolic pathways (map01100)
- Biosynthesis of nucleotide sugars (map01250)

[Modules]
- UDP-BacNAc4NAc biosynthesis, UDP-GlcNAc => UDP-BacNAc4NAc (M01010)
- CMP-Leg5Ac7Ac biosynthesis, UDP-BacNAc4NAc => CMP-Leg5Ac7Ac (M01011)

[Classification]
- Nucleotide sugars [br08020.html] > Monosaccharides vs nucleotides

[Cross-references]
- PubChem: 163312095
- PDB-CCD: XQA[PDBj]
